bisphenol AF
Xenopus laevis, Comparative Toxicogenomics Database, MeSH C583074

Interactions in context:
- bisphenol AF inhibits the reaction [[6-fluorotestosterone co-treated with Norgestrel] binds to and results in increased activity of AR.L protein] (PMID 33049310)
- bisphenol AF binds to and results in increased activity of ESR2.L protein (PMID 33049310)
- bisphenol AF binds to and results in decreased activity of THRA.L protein (PMID 33049310)
